MNXR153821: 15-methyl-trans-hexa-dec-2-enoyl-ACP NAD oxidoreductase A-specific

Reaction: 15-methyl-trans-hexa-dec-2-enoyl-ACP + NADPH = 15-methyl-hexa-decanoyl-ACP + NADP(+)
Not balanced or not checked.
Compounds:
- 15-methyl-trans-hexa-dec-2-enoyl-ACP (MNXM1091627; biggM:15methexeACP)
- NADPH (MNXM738702; chebi:57783), C21H26N7O17P3, charge -4, SMILES NC(=O)C1=CN([C@@H]2O[C@H](COP(=O)([O-])OP(=O)([O-])OC[C@H]3O[C@@H](N4C=NC5=C4N=CN=C5N)[C@H](OP(=O)([O-])[O-])[C@@H]3O)[C@@H](O)[C@H]2O)C=CC1
- 15-methyl-hexa-decanoyl-ACP (MNXM1091628; biggM:15mhdACP)
- NADP(+) (MNXM5; chebi:58349), C21H25N7O17P3, charge -3, SMILES NC(=O)C1=CC=C[N+]([C@@H]2O[C@H](COP(=O)([O-])OP(=O)([O-])OC[C@H]3O[C@@H](N4C=NC5=C4N=CN=C5N)[C@H](OP(=O)([O-])[O-])[C@@H]3O)[C@@H](O)[C@H]2O)=C1

The same reaction in each source database:
- BiGG 15MTHACP (15-methyl-trans-hexa-dec-2-enoyl-ACP NAD oxidoreductase A-specific): Nicotinamide adenine dinucleotide phosphate + 15-methyl-hexa-decanoyl-ACP = H+ + Nicotinamide adenine dinucleotide phosphate - reduced + 15-methyl-trans-hexa-dec-2-enoyl-ACP
